Proline biosynthesis in Levilactobacillus brevis
Subsystem of Ankrah2021 - Genome scale metabolic model of Drosophila gut microbe Lactobacillus brevis (BioModels MODEL2002040005), a genome-scale metabolic model of Levilactobacillus brevis. It holds 2 reactions and 1 gene.

1. L-glutamate 5-semialdehyde dehydratase (spontaneous) (G5SADs)
   L-Glutamate 5-semialdehyde <=> 1-Pyrroline-5-carboxylate + H2O + H+  (cytoplasm)

2. Pyrroline-5-carboxylate reductase (P5CR), EC 1.5.1.2
   1-Pyrroline-5-carboxylate + 2 H+ + NADPH => NADP+ + L-Proline  (cytoplasm)
   Genes: LbDm2_0436